# GPC-4.1R-p55 complex

Organism: Homo sapiens
Source: CORUM
Cell line: erythrocyte cells
Purification: surface plasmon resonance
Reference: PMID 10831591

Subunits (3):
- EPB41 (erythrocyte membrane protein band 4.1): Protein 4.1
- GYPC (glycophorin C (Gerbich blood group)): Glycophorin-C
- MPP1 (MAGUK p55 scaffold protein 1): 55 kDa erythrocyte membrane protein
